ioxynil
Oryctolagus cuniculus, Comparative Toxicogenomics Database, MeSH C008161

Interactions in context:
- ioxynil inhibits the reaction [ABCG2 protein results in increased secretion of bisbenzimide ethoxide trihydrochloride] (PMID 27288731)
